Organism: Yersinia pseudotuberculosis serotype O:3 (strain YPIII)

Sub-pathway: 1,4-dihydroxy-2-naphthoate from chorismate
Step 2 of 7: 2-succinyl-5-enolpyruvyl-6-hydroxy-3-cyclohexene-1-carboxylate synthase, gene menD (YPK_1589), UniProt B1JH88, EC 2.2.1.9
  isochorismate + 2-oxoglutarate + H(+) = 5-enolpyruvoyl-6-hydroxy-2-succinyl-cyclohex-3-ene-1-carboxylate + CO2 [RHEA:25593]
  Cofactors: Mg(2+), Mn(2+), thiamine diphosphate
  Function: Catalyzes the thiamine diphosphate-dependent decarboxylation of 2-oxoglutarate and the subsequent addition of the resulting succinic semialdehyde-thiamine pyrophosphate anion to isochorismate to yield 2-succinyl-5-enolpyruvyl-6-hydroxy-3-cyclohexene-1-carboxylate (SEPHCHC).
  Evidence for the pathway: by sequence model
Step 3 of 7: 2-succinyl-6-hydroxy-2,4-cyclohexadiene-1-carboxylate synthase, gene menH (YPK_1590), UniProt B1JH89, EC 4.2.99.20
  5-enolpyruvoyl-6-hydroxy-2-succinyl-cyclohex-3-ene-1-carboxylate = (1R,6R)-6-hydroxy-2-succinyl-cyclohexa-2,4-diene-1-carboxylate + pyruvate [RHEA:25597]
  Function: Catalyzes a proton abstraction reaction that results in 2,5-elimination of pyruvate from 2-succinyl-5-enolpyruvyl-6-hydroxy-3-cyclohexene-1-carboxylate (SEPHCHC) and the formation of 2-succinyl-6-hydroxy-2,4-cyclohexadiene-1-carboxylate (SHCHC).
  Evidence for the pathway: by sequence model
Step 4 of 7: o-succinylbenzoate synthase, gene menC (YPK_1592), UniProt B1JH91, EC 4.2.1.113
  (1R,6R)-6-hydroxy-2-succinyl-cyclohexa-2,4-diene-1-carboxylate = 2-succinylbenzoate + H2O [RHEA:10196]
  Cofactors: a divalent metal cation
  Evidence for the pathway: by sequence model

Pathway: 1,4-dihydroxy-2-naphthoate biosynthesis (quinol/quinone metabolism) in Yersinia pseudotuberculosis serotype O:3 (strain YPIII).
